Reaction: Eicosanoyl-CoA + Ferricenium hexafluorophosphate <-> trans-Eicos-2-enoyl-CoA + Ferrocene + Hexafluorophosphate (SABIO-RK)

Homo sapiens: long-chain-acyl-CoA dehydrogenase (EC 1.3.8.8), ACADL (P28330). Source: Medium-Long-Chain Chimeric Human Acyl-Coa Dehydrogenase: Medium-Chain Enzyme with the Active Center Base Arrangement of Long-Chain Acyl-CoA Dehydrogenase (PMID 8823175).
  - Eicosanoyl-CoA + Ferricenium hexafluorophosphate => Ferrocene + Hexafluorophosphate + trans-Eicos-2-enoyl-CoA